Relations of Homo sapiens PLXDC1 in Comparative Toxicogenomics Database, through Pathway Commons
Gene-to-gene relations here were derived automatically, often by joining two papers through a shared chemical. They need not mean that one gene acts on the other.

PLXDC1 has its expression controlled by NOG [PMID 27188386].
PLXDC1 is affected by Aflatoxin B2 alpha [PMID 30157460]; Resveratrol [PMID 25436977]; aflatoxin B1 [PMID 30157460]; alpha phellandrene [PMID 25075043]; benzo[a]pyrene [PMID 22316170, 27901495]; bisphenol A [PMID 27685785]; cadmium atom [PMID 35301059]; diazinon [PMID 22964155]; dorsomorphin [PMID 27188386]; entinostat [PMID 27188386]; fonofos [PMID 22847954]; hydralazine [PMID 17183730]; methylmercury chloride [PMID 28001369]; parathion [PMID 22847954]; progesterone [PMID 21795739]; terbufos [PMID 22847954]; trichostatin A [PMID 24935251]; valproic acid [PMID 17183730, 23179753, 24383497, 25979313, 26272509, 27188386 and 1 more]; vorinostat [PMID 27188386].